Ethylene biosynthesis via 2-oxoglutarate in Ralstonia nicotianae (strain ATCC BAA-1114 / GMI1000) (Ralstonia solanacearum)

Class: Alkene biosynthesis

Member: 2-oxoglutarate-dependent ethylene/succinate-forming enzyme, gene efe (RSp1529), UniProt Q8XPV7, EC 1.13.12.19, 1.14.20.7
  2-oxoglutarate + O2 + 2 H(+) = ethene + 3 CO2 + H2O [RHEA:31523]
  L-arginine + 2-oxoglutarate + O2 = guanidine + L-glutamate 5-semialdehyde + succinate + CO2 [RHEA:31535]
  Cofactors: Fe(2+)
  Function: Simultaneously catalyzes two reactions, namely formation of ethylene and of succinate from 2-oxoglutarate.
